One subsystem of iECABU_c1320, a genome-scale metabolic model of Escherichia coli ABU 83972: 56 reactions and 43 genes.

1. Core oligosaccharide lipid A transport via ABC system (periplasm)
   ATP [cytosol] + Core oligosaccharide lipid A [cytosol] + H2O [cytosol] -> ADP [cytosol] + Core oligosaccharide lipid A [periplasm] + H+ [cytosol] + Phosphate [cytosol]
   Genes: msbA [ECABU_c09530]
   MetaNetX MNXR96844

2. Lipid A core kinase (periplasm)
   Core oligosaccharide lipid A + Undecaprenyl diphosphate -> Core oligosaccharide lipid A diphosphate + Undecaprenyl phosphate  (periplasm)
   Genes: yeiU [ECABU_c25060]
   MetaNetX MNXR96842

3. Core oligosaccharide lipid A diphosphate transport via ABC system (periplasm to extracellular)
   ATP [cytosol] + Core oligosaccharide lipid A diphosphate [periplasm] + H2O [cytosol] -> ADP [cytosol] + Core oligosaccharide lipid A diphosphate [extracellular space] + H+ [cytosol] + Phosphate [cytosol]
   Genes: lptA [ECABU_c36150] and lptB [ECABU_c36160] and yrbK [ECABU_c36140] and yjgP [ECABU_c48260] and yjgQ [ECABU_c48270]
   MetaNetX MNXR96843

4. Undecaprenyl phosphate transport (cytoplasm to periplasm)
   Undecaprenyl phosphate [periplasm] -> Undecaprenyl phosphate [cytosol]
   MetaNetX MNXR105045

5. Undecaprenyl phosphate-L-Ara4FN transferase
   Undecaprenyl phosphate + Uridine 5''-diphospho-{beta}-4-deoxy-4-formamido-L-arabinose -> Undecaprenyl phosphate-4-amino-4-formyl-L-arabinose + UDP  (cytosol)
   Genes: arnC [ECABU_c25880]
   MetaNetX MNXR105133

6. Undecaprenyl phosphate-L-Ara4FN formylase
   H2O + Undecaprenyl phosphate-4-amino-4-formyl-L-arabinose -> Formate + Undecaprenyl phosphate-4-amino-4-deoxy-L-arabinose  (cytosol)
   Genes: yfbH [ECABU_c25900]
   MetaNetX MNXR105132

7. Transport (cytoplasm to periplasm)
   Undecaprenyl phosphate-4-amino-4-deoxy-L-arabinose [cytosol] -> Undecaprenyl phosphate-4-amino-4-deoxy-L-arabinose [periplasm]
   Genes: yfbW [ECABU_c25920] and ECABU_c25930
   MetaNetX MNXR105114

8. 4-amino-4-deoxy-L-arabinotransferase (LPS lipid A modification, periplasmic face of membrane))
   Core oligosaccharide lipid A + Undecaprenyl phosphate-4-amino-4-deoxy-L-arabinose -> 4-Amino-4-deoxy-L-arabinose modified core oligosaccharide lipid A + Undecaprenyl phosphate  (periplasm)
   Genes: arnT [ECABU_c25910]
   MetaNetX MNXR100954

9. Arabinose modified core oligosaccharide lipid A transport via ABC system (periplasm to extracellular)
   4-Amino-4-deoxy-L-arabinose modified core oligosaccharide lipid A [periplasm] + ATP [cytosol] + H2O [cytosol] -> 4-Amino-4-deoxy-L-arabinose modified core oligosaccharide lipid A [extracellular space] + ADP [cytosol] + H+ [cytosol] + Phosphate [cytosol]
   Genes: lptA [ECABU_c36150] and lptB [ECABU_c36160] and yrbK [ECABU_c36140] and yjgP [ECABU_c48260] and yjgQ [ECABU_c48270]
   MetaNetX MNXR95378

10. Core oligosaccharide lipid A transport via ABC system (periplasm to extracellular)
   ATP [cytosol] + Core oligosaccharide lipid A [periplasm] + H2O [cytosol] -> ADP [cytosol] + Core oligosaccharide lipid A [extracellular space] + H+ [cytosol] + Phosphate [cytosol]
   Genes: lptA [ECABU_c36150] and lptB [ECABU_c36160] and yrbK [ECABU_c36140] and yjgP [ECABU_c48260] and yjgQ [ECABU_c48270]
   MetaNetX MNXR96845

11. Core oligosaccharide lipid A:hexadecanoate transferase (n-C16:0) (extracellular membrane)
   Core oligosaccharide lipid A + H+ + Hexadecanoate (n-C16:0) -> H2O + Hepta-acylated core oligosaccharide lipid A (E. coli)  (extracellular space)
   Genes: pagP
   MetaNetX MNXR101078

12. Enterobacterial common antigen (x4) core oligosaccharide lipid A transport via ABC system (periplasm to extracellular)
   ATP [cytosol] + (enterobacterial common antigen)x4 core oligosaccharide lipid A [periplasm] + H2O [cytosol] -> ADP [cytosol] + (enterobacterial common antigen)x4 core oligosaccharide lipid A [extracellular space] + H+ [cytosol] + Phosphate [cytosol]
   Genes: lptA [ECABU_c36150] and lptB [ECABU_c36160] and yrbK [ECABU_c36140] and yjgP [ECABU_c48260] and yjgQ [ECABU_c48270]
   MetaNetX MNXR97871

13. Enterobacterial common antigen transferase (flippase, cytoplasm to periplasm)
   Undecaprenyl-diphospho N-acetylglucosamine-N-acetylmannosaminuronate-N-acetamido-4,6-dideoxy-D-galactose [cytosol] -> Undecaprenyl-diphospho N-acetylglucosamine-N-acetylmannosaminuronate-N-acetamido-4,6-dideoxy-D-galactose [periplasm]
   Genes: wzxE [ECABU_c42710]
   MetaNetX MNXR97878

14. Enterobacterial common antigen polymerase (periplasm)
   2 Undecaprenyl-diphospho N-acetylglucosamine-N-acetylmannosaminuronate-N-acetamido-4,6-dideoxy-D-galactose -> (enterobacterial common antigen)x2 undecaprenyl-diphosphate + H+ + Undecaprenyl diphosphate  (periplasm)
   Genes: wecF [ECABU_c42730] and wzzE [ECABU_c42640]
   MetaNetX MNXR97874

15. Enterobacterial common antigen polymerase (periplasm)
   (enterobacterial common antigen)x2 undecaprenyl-diphosphate + Undecaprenyl-diphospho N-acetylglucosamine-N-acetylmannosaminuronate-N-acetamido-4,6-dideoxy-D-galactose -> (enterobacterial common antigen)x3 undecaprenyl-diphosphate + H+ + Undecaprenyl diphosphate  (periplasm)
   Genes: wecF [ECABU_c42730] and wzzE [ECABU_c42640]
   MetaNetX MNXR142826

16. Enterobacterial common antigen polymerase (periplasm)
   (enterobacterial common antigen)x3 undecaprenyl-diphosphate + Undecaprenyl-diphospho N-acetylglucosamine-N-acetylmannosaminuronate-N-acetamido-4,6-dideoxy-D-galactose -> (enterobacterial common antigen)x4 undecaprenyl-diphosphate + H+ + Undecaprenyl diphosphate  (periplasm)
   Genes: wecF [ECABU_c42730] and wzzE [ECABU_c42640]
   MetaNetX MNXR142827

17. Glucosyltransferase I (LPS core synthesis)
   Inner core oligosaccharide lipid A (E coli) + UDPglucose -> Glucosyl-inner core oligosaccharide lipid A + H+ + UDP  (cytosol)
   Genes: ECABU_c40700
   MetaNetX MNXR143137

18. KDO(2)-lipid IV A transport via ABC system (periplasm to extracellular)
   ATP [cytosol] + H2O [cytosol] + KDO(2)-lipid IV(A) [periplasm] -> ADP [cytosol] + H+ [cytosol] + KDO(2)-lipid IV(A) [extracellular space] + Phosphate [cytosol]
   Genes: lptA [ECABU_c36150] and lptB [ECABU_c36160] and yrbK [ECABU_c36140] and yjgP [ECABU_c48260] and yjgQ [ECABU_c48270]
   MetaNetX MNXR100900

19. 3-deoxy -D-manno-octulosonic -acid 8-phosphate synthase, EC 2.5.1.55
   D-Arabinose 5-phosphate + H2O + Phosphoenolpyruvate -> 3-Deoxy-D-manno-octulosonate 8-phosphate + Phosphate  (cytosol)
   Genes: kdsA [ECABU_c14860]
   Rhea 14054, 14053; KEGG R03254; MetaNetX MNXR141202

20. 3-deoxy-manno-octulosonate-8-phosphatase, EC 3.1.3.45
   H2O + 3-Deoxy-D-manno-octulosonate 8-phosphate -> 3-Deoxy-D-manno-2-octulosonate + Phosphate  (cytosol)
   Genes: kdsC [ECABU_c36130]
   Rhea 11501, 11503; MetaNetX MNXR141191

21. 3-deoxy-manno-octulosonate cytidylyltransferase, EC 2.7.7.38
   CTP + 3-Deoxy-D-manno-2-octulosonate -> CMP-3-deoxy-D-manno-octulosonate + Diphosphate  (cytosol)
   Genes: kdsB [ECABU_c09570]
   Rhea 23449, 23448; MetaNetX MNXR100932

22. 3-deoxy-D-manno-octulosonic acid transferase, EC 2.4.99.12
   CMP-3-deoxy-D-manno-octulosonate + 2,3,2'3'-Tetrakis(beta-hydroxymyristoyl)-D-glucosaminyl-1,6-beta-D-glucosamine 1,4'-bisphosphate -> CMP + H+ + KDO-lipid IV(A)  (cytosol)
   Genes: waaA [ECABU_c40720]
   Rhea 28067, 28068; KEGG R04658; MetaNetX MNXR101683

23. 3-deoxy-D-manno-octulosonic acid transferase, EC 2.4.99.13
   CMP-3-deoxy-D-manno-octulosonate + KDO-lipid IV(A) -> CMP + H+ + KDO(2)-lipid IV(A)  (cytosol)
   Genes: waaA [ECABU_c40720]
   Rhea 28063, 28062; KEGG R05074, R06285; MetaNetX MNXR101684

24. Endotoxin Synthesis (lauroyl transferase), EC 2.3.1.241
   Dodecanoyl-ACP (n-C12:0ACP) + KDO(2)-lipid IV(A) -> Acyl carrier protein + KDO(2)-lipid IV(A) with laurate  (cytosol)
   Genes: lpxL [ECABU_c12690]
   MetaNetX MNXR97899

25. UDP-N-acetylglucosamine acyltransferase, EC 2.3.1.129
   (R)-3-Hydroxytetradecanoyl-[acyl-carrier protein] + UDP-N-acetyl-D-glucosamine <-> Acyl carrier protein + UDP-3-O-(3-hydroxytetradecanoyl)-N-acetylglucosamine  (cytosol)
   Genes: acpP and lpxA [ECABU_c01940]
   KEGG R04567; MetaNetX MNXR105028

26. UDP-3-O-acetylglucosamine deacetylase, EC 3.5.1.108
   H2O + UDP-3-O-(3-hydroxytetradecanoyl)-N-acetylglucosamine -> Acetate + UDP-3-O-(3-hydroxytetradecanoyl)-D-glucosamine  (cytosol)
   Genes: lpxC [ECABU_c01010]
   Rhea 25212, 25209; KEGG R04587; MetaNetX MNXR105110

27. UDP-3-O-(3-hydroxymyristoyl)glucosamine acyltransferase, EC 2.3.1.191
   (R)-3-Hydroxytetradecanoyl-[acyl-carrier protein] + UDP-3-O-(3-hydroxytetradecanoyl)-D-glucosamine -> Acyl carrier protein + H+ + UDP-2,3-bis(3-hydroxytetradecanoyl)glucosamine  (cytosol)
   Genes: lpxD [ECABU_c01920]
   KEGG R04550; MetaNetX MNXR105007

28. Lipid A disaccaride synthase, EC 2.4.1.182
   2,3-Bis(3-hydroxytetradecanoyl)-beta-D-glucosaminyl 1-phosphate + UDP-2,3-bis(3-hydroxytetradecanoyl)glucosamine -> H+ + Lipid A Disaccharide + UDP  (cytosol)
   Genes: lpxB [ECABU_c01950]
   Rhea 22668, 22669; KEGG R04606; MetaNetX MNXR101119

29. Tetraacyldisaccharide 4'kinase, EC 2.7.1.130
   ATP + Lipid A Disaccharide -> ADP + H+ + 2,3,2'3'-Tetrakis(beta-hydroxymyristoyl)-D-glucosaminyl-1,6-beta-D-glucosamine 1,4'-bisphosphate  (cytosol)
   Genes: lpxK [ECABU_c09540]
   Rhea 20702, 20701; KEGG R04657; MetaNetX MNXR104762

30. UDP-sugar hydrolase, EC 3.6.1.54
   H2O + UDP-2,3-bis(3-hydroxytetradecanoyl)glucosamine -> 2 H+ + 2,3-Bis(3-hydroxytetradecanoyl)-beta-D-glucosaminyl 1-phosphate + UMP  (cytosol)
   Genes: lpxH [ECABU_c06035]
   Rhea 25216, 25215; KEGG R04549; MetaNetX MNXR105170

31. Endotoxin Synthesis (myristoyl transferase), EC 2.3.1.243
   KDO(2)-lipid IV(A) with laurate + Myristoyl-ACP (n-C14:0ACP) -> Acyl carrier protein + KDO(2)-lipid (A)  (cytosol)
   Genes: msbB [ECABU_c21170]
   MetaNetX MNXR97901

32. Heptosyltransferase I (LPS core synthesis), EC 2.4
   ADP-L-glycero-D-manno-heptose + KDO(2)-lipid (A) -> ADP + H+ + Heptosyl-kdo2-lipidA  (cytosol)
   Genes: rfaC [ECABU_c40620]
   Rhea 28404, 28405; MetaNetX MNXR100602

33. Heptosyltransferase II (LPS core synthesis), EC 2
   ADP-L-glycero-D-manno-heptose + Heptosyl-kdo2-lipidA -> ADP + H+ + Heptosyl-heptosyl-kdo2-lipidA  (cytosol)
   Genes: rfaF [ECABU_c40610]
   Rhea 28539, 28540; MetaNetX MNXR100604

34. LPS heptose kinase I (LPS core synthesis)
   ATP + Heptosyl-heptosyl-kdo2-lipidA -> ADP + H+ + Phospho-heptosyl-heptosyl-kdo2-lipidA  (cytosol)
   Genes: ECABU_c40690
   MetaNetX MNXR138511

35. Heptosyltransferase III (LPS core synthesis)
   ADP-L-glycero-D-manno-heptose + Phospho-heptosyl-heptosyl-kdo2-lipidA -> ADP + H+ + Heptosyl-phospho-heptosyl-heptosyl-kdo2-lipidA  (cytosol)
   Genes: rfaQ [ECABU_c40710]
   MetaNetX MNXR100606

36. Lipid A transport via ABC system (periplasm)
   ATP [cytosol] + H2O [cytosol] + KDO(2)-lipid (A) [cytosol] -> ADP [cytosol] + H+ [cytosol] + KDO(2)-lipid (A) [periplasm] + Phosphate [cytosol]
   Genes: msbA [ECABU_c09530]
   Rhea 35251, 35254; MetaNetX MNXR101082

37. Lipid A transport via ABC system (periplasm to extracellular)
   ATP [cytosol] + H2O [cytosol] + KDO(2)-lipid (A) [periplasm] -> ADP [cytosol] + H+ [cytosol] + KDO(2)-lipid (A) [extracellular space] + Phosphate [cytosol]
   Genes: lptA [ECABU_c36150] and lptB [ECABU_c36160] and yrbK [ECABU_c36140] and yjgP [ECABU_c48260] and yjgQ [ECABU_c48270]
   MetaNetX MNXR101083

38. Lipid A:hexadecanoate transferase (n-C16:0) (extracellular membrane)
   H+ + Hexadecanoate (n-C16:0) + KDO(2)-lipid (A) -> H2O + Hepta-acylated KDO(2)-lipid (A)  (extracellular space)
   Genes: pagP
   MetaNetX MNXR101079

39. Phosphoethanolamine transferase (c-C16:1)
   KDO(2)-lipid (A) + Phosphatidylethanolamine (dihexadec-9enoyl, n-C16:1) -> 1,2-Diacyl-sn-glycerol (dihexadec-9-enoyl, n-C16:1) + Phosphoethanolamine KDO(2)-lipid (A)  (periplasm)
   Genes: yhjW [ECABU_c39880]
   MetaNetX MNXR102499

40. Phosphoethanolamine lipid A transport via ABC system (periplasm to extracellular)
   ATP [cytosol] + Phosphoethanolamine KDO(2)-lipid (A) [periplasm] + H2O [cytosol] -> ADP [cytosol] + Phosphoethanolamine KDO(2)-lipid (A) [extracellular space] + H+ [cytosol] + Phosphate [cytosol]
   Genes: lptA [ECABU_c36150] and lptB [ECABU_c36160] and yrbK [ECABU_c36140] and yjgP [ECABU_c48260] and yjgQ [ECABU_c48270]
   MetaNetX MNXR97922

41. Phosphoethanolamine transferase (c-C16:1)
   KDO(2)-lipid (A) + Phosphatidylethanolamine (dioctadec-11-enoyl, n-C18:1) -> 1,2-Diacyl-sn-glycerol (dioctadec-11-enoyl, n-C18:1) + Phosphoethanolamine KDO(2)-lipid (A)  (periplasm)
   Genes: yhjW [ECABU_c39880]
   MetaNetX MNXR102500

42. Endotoxin Synthesis (palmitoleoyl ACP)
   Cis-hexadec-9-enoyl-[acyl-carrier protein] (n-C16:1) + KDO(2)-lipid IV(A) -> Acyl carrier protein + KDO(2)-lipid IV(A) with palmitoleoyl  (cytosol)
   Genes: ECABU_c26980
   MetaNetX MNXR97903

43. Endotoxin Synthesis (myristoyl transferase)
   KDO(2)-lipid IV(A) with palmitoleoyl + Myristoyl-ACP (n-C14:0ACP) -> Acyl carrier protein + Cold adapted KDO(2)-lipid (A)  (cytosol)
   Genes: msbB [ECABU_c21170]
   MetaNetX MNXR97904

44. Lipid (cold) A transport via ABC system (periplasm)
   ATP [cytosol] + H2O [cytosol] + Cold adapted KDO(2)-lipid (A) [cytosol] -> ADP [cytosol] + H+ [cytosol] + Cold adapted KDO(2)-lipid (A) [periplasm] + Phosphate [cytosol]
   Genes: msbA [ECABU_c09530]
   MetaNetX MNXR101077

45. Cold lipid A transport via ABC system (periplasm to extracellular)
   ATP [cytosol] + H2O [cytosol] + Cold adapted KDO(2)-lipid (A) [periplasm] -> ADP [cytosol] + H+ [cytosol] + Cold adapted KDO(2)-lipid (A) [extracellular space] + Phosphate [cytosol]
   Genes: lptA [ECABU_c36150] and lptB [ECABU_c36160] and yrbK [ECABU_c36140] and yjgP [ECABU_c48260] and yjgQ [ECABU_c48270]
   MetaNetX MNXR96766

46. O16 antigen (x4) core oligosaccharide lipid A transport via ABC system (periplasm to extracellular)
   ATP [cytosol] + H2O [cytosol] + (O16 antigen)x4 core oligosaccharide lipid A [periplasm] -> ADP [cytosol] + H+ [cytosol] + (O16 antigen)x4 core oligosaccharide lipid A [extracellular space] + Phosphate [cytosol]
   Genes: lptA [ECABU_c36150] and lptB [ECABU_c36160] and yrbK [ECABU_c36140] and yjgP [ECABU_c48260] and yjgQ [ECABU_c48270]
   MetaNetX MNXR102075

47. Rhamanosyl-N-acetylglucosamyl-undecaprenyl diphosphate O-acetyltransferase (LPS O16 antigen biosynthesis)
   Acetyl-CoA + Rhamanosyl-N-acetylglucosamyl-undecaprenyl diphosphate -> O-acetyl-rhamanosyl-N-acetylglucosamyl-undecaprenyl diphosphate + CoA  (cytosol)
   Genes: wbbJ
   MetaNetX MNXR102081

48. Glucosyltransferase II (LPS O16 antigen biosynthesis)
   Galactofuranosyl-glucosyl-O-acetyl-rhamanosyl-N-acetylglucosamyl-undecaprenyl diphosphate + UDPglucose -> H+ + O16 antigen undecaprenyl diphosphate + UDP  (cytosol)
   MetaNetX MNXR143259

49. Sedoheptulose 7-phosphate isomerase, EC 5.3.1.28
   Sedoheptulose 7-phosphate -> D-Glycero-D-manno-heptose 7-phosphate  (cytosol)
   Genes: lpcA [ECABU_c03270]
   KEGG R05645, R09768; MetaNetX MNXR139387

50. D-glycero-D-manno-heptose 7-phosphate kinase
   ATP + D-Glycero-D-manno-heptose 7-phosphate -> ADP + D-Glycero-D-manno-heptose 1,7-bisphosphate + H+  (cytosol)
   Genes: rfaE [ECABU_c34690]
   MetaNetX MNXR143147

51. D-glycero-D-manno-heptose 1,7-bisphosphate phosphatase
   D-Glycero-D-manno-heptose 1,7-bisphosphate + H2O -> D-Glycero-D-manno-heptose 1-phosphate + Phosphate  (cytosol)
   Genes: gmhB [ECABU_c02160]
   MetaNetX MNXR100380

52. D-glycero-D-manno-hepose 1-phosphate adenyltransferase, EC 2.7.7.70
   ATP + D-Glycero-D-manno-heptose 1-phosphate + H+ -> ADP-D-glycero-D-manno-heptose + Diphosphate  (cytosol)
   Genes: rfaE [ECABU_c34690]
   Rhea 27468, 27466; KEGG R05644; MetaNetX MNXR100378

53. ADP-D-glycero-D-manno-heptose epimerase, EC 5.1.3.20
   ADP-D-glycero-D-manno-heptose -> ADP-L-glycero-D-manno-heptose  (cytosol)
   Genes: rfaD [ECABU_c40600]
   Rhea 17579, 17578; KEGG R05176; MetaNetX MNXR95551

54. UDP-glucuronate C-4'' decarboxylase, EC 1.1.1.305
   NAD+ + UDP-D-glucuronate -> CO2 + NADH + UDP-4-keto-pyranose  (cytosol)
   Genes: arnA [ECABU_c25890]
   Rhea 24703, 24705; KEGG R07658; MetaNetX MNXR105064

55. UDP-4''-ketopentose:UDP-4-amino-4-deoxy-L-arabinose aminotransferase, EC 2.6.1.87
   L-Glutamate + UDP-4-keto-pyranose <-> 2-Oxoglutarate + Uridine 5''-diphospho-{beta}-4-deoxy-4-amino-L-arabinose  (cytosol)
   Genes: arnB [ECABU_c25870]
   Rhea 24712, 24710; KEGG R07659; MetaNetX MNXR105074

56. UDP-L-Ara4N formyltransferase, EC 2.1.2.13
   10-Formyltetrahydrofolate + Uridine 5''-diphospho-{beta}-4-deoxy-4-amino-L-arabinose -> H+ + 5,6,7,8-Tetrahydrofolate + Uridine 5''-diphospho-{beta}-4-deoxy-4-formamido-L-arabinose  (cytosol)
   Genes: arnA [ECABU_c25890]
   Rhea 24708, 24706; KEGG R07660; MetaNetX MNXR105113

Subsystem: Lipopolysaccharide Biosynthesis / Recycling